BBC3
Organism: Homo sapiens
Identifier: Q96PG8
Protein name: Bcl-2-binding component 3, isoforms 3/4

Regulation collected from pathway and interaction resources:
1. MCL1 (Induced myeloid leukemia cell differentiation protein Mcl-1) inhibits BBC3 [HINT, HPRD, IntAct, Lit-BM-17, SPIKE, Wang; PMID 15721256, 16007132, 21613222, 22516262, 26431330, 31459977, 33961781, 16697956, 15694340, 21730980, 26186194, 28202514, 17145710]
2. TP53 (Cellular tumor antigen p53) activates (majority of sources) or inhibits BBC3 [ACSN, Cui2007, HINT, SPIKE, Wang; PMID 11463391, 11463392, 14634023, 14684737, 16990795, 18443131, 33631672, 12574499]
3. E2F1 (Transcription factor E2F1) activates BBC3 [ACSN, Cui2007, SPIKE, Wang; PMID 11463391, 11463392, 14634023, 14684737, 18319725]
4. TP73 (Tumor protein p73) activates BBC3 [ACSN, Cui2007, SPIKE, Wang; PMID 11463391, 11463392, 14634023, 14684737, 19788416]
5. IKBKB (Inhibitor of nuclear factor kappa-B kinase subunit beta) acts on BBC3 [PhosphoSite, iPTMnet; PMID 21364664, 30712844]
6. CHUK (Inhibitor of nuclear factor kappa-B kinase subunit alpha) acts on BBC3 [PhosphoSite, iPTMnet; PMID 21997190]
7. ERBB2 (Receptor tyrosine-protein kinase erbB-2) inhibits BBC3 [PhosphoSite, SIGNOR, iPTMnet; PMID 24236056]
8. SP1 (Transcription factor Sp1) activates BBC3 [SPIKE, Wang; PMID 18811981]
9. TRIM28 (Transcription intermediary factor 1-beta) inhibits BBC3 [SPIKE; PMID 17942393]
10. Signalling regulators without a cited paper, each activates BBC3: KAT2A, TADA2B, TAF9, TP63 [Wang]
11. Signalling regulators without a cited paper, each inhibits BBC3: SNAI2 [Wang]
12. TP53 (Cellular tumor antigen p53) induces transcription of BBC3 [DoRothEA-A, DoRothEA-reviews, ExTRI, HOCOMOCO, HTRI, HTRIdb, IntAct, JASPAR, KEGG, KEGG-MEDICUS, NTNU.Curated, PAZAR, ReMap, RegNetwork, SIGNOR, TFactS, TRED, TRRUST, DoRothEA confidence A; PMID 11463391, 11463392, 11572983, 11756653, 12384701, 14665630, 15007388, 15489892, 15790310, 15988033, 16151013, 16462759, 17047080, 17280505, 17360476, 17390010, 17440969, 17610896, 17989286, 18397889, 18579560, 18657356, 18755897, 20190809, 20331637, 20478995, 21835778, 22763818, 22948151, 23678107, 23916609]
13. TP73 (Tumor protein p73) induces transcription of BBC3 [ExTRI, GEREDB, HOCOMOCO, JASPAR, KEGG, KEGG-MEDICUS, SIGNOR, TRRUST, DoRothEA confidence A; PMID 15650240, 15865927, 17700533, 18565851, 18579560, 19421143]
14. MYC (Myc proto-oncogene protein) induces transcription of BBC3 [DoRothEA-A, ExTRI, GEREDB, HTRI, HTRIdb, ReMap, RegNetwork, TRED, DoRothEA confidence A; PMID 12384701, 12695333, 19815507, 20145032, 21835778]
15. FOXO3 (Forkhead box protein O3) induces transcription of BBC3 [ExTRI, TFactS, TRRUST, DoRothEA confidence D; PMID 16801400, 20978166, 21654193, 24567336]
16. SP1 (Transcription factor Sp1) induces transcription of BBC3 [ExTRI, HOCOMOCO, NTNU.Curated, ReMap, DoRothEA confidence C; PMID 15489892, 15790310, 18579560, 18811981]
17. DDIT3 (DNA damage-inducible transcript 3 protein) induces transcription of BBC3 [ExTRI, GOA, NTNU.Curated; PMID 20430872, 21159964, 22761832]
18. DDIT3 (DDIT3 upstream open reading frame protein) induces transcription of BBC3 [ExTRI, GOA, NTNU.Curated; PMID 20430872, 21159964, 22761832]
19. E2F1 (Transcription factor E2F1) induces transcription of BBC3 [ExTRI, NTNU.Curated, SIGNOR, TFactS, TRRUST, DoRothEA confidence A; PMID 14684737, 17263886]
20. FOSB+JUN complex induces transcription of BBC3 [ExTRI, NTNU.Curated; PMID 19638343, 20430872]
21. FOSB+JUNB complex induces transcription of BBC3 [ExTRI, NTNU.Curated; PMID 19638343, 20430872]
22. FOSB+JUND complex induces transcription of BBC3 [ExTRI, NTNU.Curated; PMID 19638343, 20430872]
23. FOSL1+JUN complex induces transcription of BBC3 [ExTRI, NTNU.Curated; PMID 19638343, 20430872]
24. FOSL1+JUNB complex induces transcription of BBC3 [ExTRI, NTNU.Curated; PMID 19638343, 20430872]
25. FOSL1+JUND complex induces transcription of BBC3 [ExTRI, NTNU.Curated; PMID 19638343, 20430872]
26. FOSL2+JUN complex induces transcription of BBC3 [ExTRI, NTNU.Curated; PMID 19638343, 20430872]
27. FOSL2+JUNB complex induces transcription of BBC3 [ExTRI, NTNU.Curated; PMID 19638343, 20430872]
28. FOSL2+JUND complex induces transcription of BBC3 [ExTRI, NTNU.Curated; PMID 19638343, 20430872]
29. FOS+JUN complex induces transcription of BBC3 [ExTRI, NTNU.Curated; PMID 19638343, 20430872]
30. FOS+JUNB complex induces transcription of BBC3 [ExTRI, NTNU.Curated; PMID 19638343, 20430872]
31. FOS+JUND complex induces transcription of BBC3 [ExTRI, NTNU.Curated; PMID 19638343, 20430872]
32. JUN complex induces transcription of BBC3 [ExTRI, NTNU.Curated; PMID 19638343, 20430872]
33. JUN (Transcription factor Jun) induces transcription of BBC3 [HOCOMOCO, JASPAR, NTNU.Curated, ReMap, DoRothEA confidence C; PMID 19638343, 20430872]
34. JUNB complex induces transcription of BBC3 [ExTRI, NTNU.Curated; PMID 19638343, 20430872]
35. JUNB+JUND complex induces transcription of BBC3 [ExTRI, NTNU.Curated; PMID 19638343, 20430872]
36. JUND complex induces transcription of BBC3 [ExTRI, NTNU.Curated; PMID 19638343, 20430872]
37. JUN+JUNB complex induces transcription of BBC3 [ExTRI, NTNU.Curated; PMID 19638343, 20430872]
38. JUN+JUND complex induces transcription of BBC3 [ExTRI, NTNU.Curated; PMID 19638343, 20430872]
39. TP63 (Tumor protein 63) induces transcription of BBC3 [ExTRI, NTNU.Curated; PMID 21527555, 24117128]
40. ATF4 (Cyclic AMP-dependent transcription factor ATF-4) induces transcription of BBC3 [ExTRI, NTNU.Curated, ReMap, DoRothEA confidence D; PMID 21159964]
41. CTBP2 (C-terminal-binding protein 2) induces transcription of BBC3 [ExTRI, NTNU.Curated; PMID 19798104]
42. CTCF (Transcriptional repressor CTCF) induces transcription of BBC3 [PAZAR, TRRUST, DoRothEA confidence A; PMID 20818159]
43. ETV6 (Transcription factor ETV6) induces transcription of BBC3 [SIGNOR, TRRUST, DoRothEA confidence D; PMID 16828711]
44. HES1 (Transcription factor HES-1) represses transcription of BBC3 [Pavlidis2021; PMID 25784680]
45. IRF1 (Interferon regulatory factor 1) induces transcription of BBC3 [ARACNe-GTEx, ExTRI, HOCOMOCO, JASPAR, NTNU.Curated, ReMap, DoRothEA confidence B; PMID 19851330]
46. NKX6-3 (Homeobox protein Nkx-6.3) induces transcription of BBC3 [GOA; PMID 26314965]
47. NR1I2 (Nuclear receptor subfamily 1 group I member 2) induces transcription of BBC3 [HTRI, HTRIdb, DoRothEA confidence D; PMID 19129222]
48. NR4A3 (Nuclear receptor subfamily 4 group A member 3) induces transcription of BBC3 [SIGNOR; PMID 30455429]
49. PARK7 (Parkinson disease protein 7) represses transcription of BBC3 [GOA; PMID 22683601]
50. SMAD3 (SMAD family member 3) induces transcription of BBC3 [ExTRI, NTNU.Curated; PMID 23243310]
51. SMAD4 (SMAD family member 4) induces transcription of BBC3 [ExTRI, NTNU.Curated; PMID 23243310]
52. SOX4 (Transcription factor SOX-4) induces transcription of BBC3 [ExTRI, NTNU.Curated; PMID 23916609]
53. TCF3 (Transcription factor E2-alpha) represses transcription of BBC3 [ARACNe-GTEx, ReMap, SIGNOR, TRRUST, DoRothEA confidence A; PMID 23684607]
54. ZNF331 (Zinc finger protein 331) induces transcription of BBC3 [NTNU.Curated; PMID 20395210]
55. hsa-miR-222-3p targets the mRNA of BBC3 [miRDeathDB, miRTarBase, miRecords, ncRDeathDB; PMID 20813046, 21042732, 22075712, 24452416, 26249174, 25474084]
56. hsa-miR-221 targets the mRNA of BBC3 [miRDeathDB, miRTarBase, miRecords, ncRDeathDB; PMID 20813046, 21042732, 22075712, 26249174]
57. hsa-miR-222-5p targets the mRNA of BBC3 [miRDeathDB, ncRDeathDB; PMID 20813046, 21042732, 24452416, 25474084]
58. hsa-miR-125b targets the mRNA of BBC3 [miRTarBase, miRecords, ncRDeathDB; PMID 20886540, 21935352, 23585871]
59. hsa-miR-483-3p targets the mRNA of BBC3 [miRDeathDB, miRTarBase, ncRDeathDB; PMID 20388800, 21859927, 27120784]
60. hsa-miR-221* targets the mRNA of BBC3 [miRDeathDB, ncRDeathDB; PMID 20813046, 21042732]
61. hsa-miR-125b-1-3p targets the mRNA of BBC3 [ncRDeathDB; PMID 23585871]
62. hsa-miR-125b-2* targets the mRNA of BBC3 [ncRDeathDB; PMID 23585871]
63. hsa-miR-149 targets the mRNA of BBC3 [miRTarBase; PMID 23873935]
64. hsa-miR-296 targets the mRNA of BBC3 [miRTarBase, miRecords, ncRDeathDB; PMID 21633093]
65. hsa-miR-320a-3p targets the mRNA of BBC3 [ncRDeathDB; PMID 23876508]
66. hsa-miR-34a targets the mRNA of BBC3 [ncRDeathDB; PMID 18755897]
67. hsa-miR-34a* targets the mRNA of BBC3 [ncRDeathDB; PMID 18755897]
68. hsa-miR-34b-3p targets the mRNA of BBC3 [ncRDeathDB; PMID 18755897]
69. hsa-miR-34b;hsa-miR-34b* targets the mRNA of BBC3 [ncRDeathDB; PMID 18755897]
70. hsa-miR-34c-3p targets the mRNA of BBC3 [ncRDeathDB; PMID 18755897]
71. hsa-miR-34c-5p targets the mRNA of BBC3 [ncRDeathDB; PMID 18755897]
72. mdm2-as acts on BBC3 [ncRDeathDB; PMID 19010821]
73. Binding partners, no direction known: TP53AIP1 [KEGG]

Intercellular roles and location: intracellular
SIGNOR pathways: Mitochondrial Control of Apoptosis